MNXR207042: reaction in the MetaNetX namespace

Reaction: Tryptophanyl-Tyrosyl-Tyrosine (MNXM1560791) + 2 H2O (WATER) = L-tryptophan (MNXM741553) + 2 L-tyrosine (MNXM76)
Mass and charge balanced.
Compounds:
- Tryptophanyl-Tyrosyl-Tyrosine (MNXM1560791; vmhM:trptyrtyr), C29H30N4O6, charge 0, SMILES NC(CC1=CNC2=CC=CC=C12)C(O)=NC(CC1=CC=C(O)C=C1)C(O)=NC(CC1=CC=C(O)C=C1)C(=O)O
- H2O (WATER; mnx:WATER), H2O, charge 0, SMILES [H]O[H]
- L-tryptophan (MNXM741553; chebi:57912), C11H12N2O2, charge 0, SMILES [NH3+][C@@H](CC1=CNC2=C1C=CC=C2)C(=O)[O-]
- L-tyrosine (MNXM76; chebi:58315), C9H11NO3, charge 0, SMILES [NH3+][C@@H](CC1=CC=C(O)C=C1)C(=O)[O-]

The same reaction in each source database:
- VMH TRPTYRTYRr: 2 Water + Tryptophanyl-Tyrosyl-Tyrosine => 2 L-tyrosine + L-tryptophan
